PDGF
Organism: Homo sapiens
Source: CellChatDB, pathway

Members (7):
PDGFA, PDGFB, PDGFC, PDGFD, PDGFRA, PDGFRB, SPARC